Regulator: ZFYVE9
Type: protein
Organism: Homo sapiens
Identifier: O95405
Protein name: Zinc finger FYVE domain-containing protein 9

Targets:
ZFYVE9 up-regulates the activity of SMAD3 by binding. PMID 9865696
ZFYVE9 up-regulates the activity of SMAD2 by relocalization. PMID 20515759
ZFYVE9 up-regulates the activity of SMAD3 by relocalization. PMID 20515759, PMID 9865696